Protein: TYK2 (tyrosine kinase 2)
Organism: Homo sapiens
Source: PhosphoSitePlus regulatory sites
Protein type: EC 2.7.10.2; KINASE; Kinase, protein; Protein kinase, TK; Protein kinase, tyrosine (non-receptor)
UniProt: P29597

Modified sites with a known effect (2):
- Y1054 phosphorylation: AVPEGHEyYRVREDG | domain PK_Tyr_Ser-Thr | function: intracellular localization; phosphorylation; enzymatic activity, induced | process: carcinogenesis, induced; cell motility, induced; transcription, induced; signaling pathway regulation | note: induces STAT3 phosphorylation, TYK2-STAT3-IL6 pathway | PMID 31341059; 37845748; 38355797; 8702790
- Y1055 phosphorylation: VPEGHEYyRVREDGD | domain PK_Tyr_Ser-Thr | function: enzymatic activity, induced | process: signaling pathway regulation | PMID 31341059; 37845748; 8702790
